PPM1L
Organism: Homo sapiens
Modification: phosphorylation
Protein name: Protein phosphatase 1L

Substrates and sites (the sources may list a subunit or partner of the modifying enzyme):
1. MAP3K5: Thr838 [SIGNOR; PMID 17456047]